Kinetic measurements of one enzymatic reaction
Homo sapiens: Serine endopeptidases (EC 3.4.21), KLK6 (Q92876). Source: Substrate specificity of human kallikrein 6: salt and glycosaminoglycan activation effects (PMID 16321973).
  forward direction; recombinant; pH 7.5, 37 °C; kcat/Km(2-Aminobenzoyl-KLRGSKQ-N-(2,4-dinitrophenyl)ethylenediamine) 9.58e+05 M^-1 s^-1, concentration(2-Aminobenzoyl-KLRGSKQ-N-(2,4-dinitrophenyl)ethylenediamine) 1e-07 to 1e-05 M, kcat 4.6 s^-1, Km(2-Aminobenzoyl-KLRGSKQ-N-(2,4-dinitrophenyl)ethylenediamine) 4.8e-06 M, concentration(unknown compound) 7.5e-09 to 1.5e-08 M
  forward direction; recombinant; pH 9, 37 °C; kcat/Km(2-Aminobenzoyl-KLRGSKQ-N-(2,4-dinitrophenyl)ethylenediamine) 1.67e+05 M^-1 s^-1, concentration(unknown compound) 7.5e-09 to 1.5e-08 M, kcat 0.2 s^-1, Km(2-Aminobenzoyl-KLRGSKQ-N-(2,4-dinitrophenyl)ethylenediamine) 1.2e-06 M, concentration(2-Aminobenzoyl-KLRGSKQ-N-(2,4-dinitrophenyl)ethylenediamine) 1e-07 to 1e-05 M

Reaction: H2O + 2-Aminobenzoyl-KLRGSKQ-N-(2,4-dinitrophenyl)ethylenediamine <-> 2-Aminobenzoyl-KLR + GSKQ-N-(2,4-dinitrophenyl)ethylenediamine (SABIO-RK)